glycine biosynthesis III

Organism: Homo sapiens
Source: HumanCyc (Pathway Commons 12) GLYSYN-ALA-PWY

Steps:

Step 1. glyoxylate + L-alanine → glycine + pyruvate
Equation: glyoxylate + ala => gly + pyruvate
Location: cytosol
Enzyme or catalyst: AGT 2 (AGXT2) [mitochondrion] | AGT (AGXT) [peroxisome] (EC 2.6.1.44)
Where:
  gly = glycine

Genes (2): AGXT, AGXT2